MNXR171490: reaction in the MetaNetX namespace

Reaction: N(6)-methyl-L-lysyl(79)-[histone H3] (MNXM1091111) + S-adenosyl-L-methionine (MNXM1363767) = N(6),N(6)-dimethyl-L-lysyl(79)-[histone H3] (MNXM1091112) + S-adenosyl-L-homocysteine (MNXM1102167)
Not balanced or not checked.

The same reaction in each source database:
- Rhea 60336: N(6)-methyl-L-lysyl(79)-[histone H3] + S-adenosyl-L-methionine = N(6),N(6)-dimethyl-L-lysyl(79)-[histone H3] + S-adenosyl-L-homocysteine + H(+)
